factor XI:GPIb:GPIX:GPV complex (factor XI:GPIb:GPIX:GPV complex [plasma membrane])
Signalling relations curated in SPIKE. Organism: Homo sapiens.
Generated from Reactome factor_XI_GPIb_GPIX_GPV_complex__plasma_membrane_1. Matched to Reactome factor XIa:GPIb:GPIX:GPV complex [plasma membrane]

Complex with members: GP Ib-IX-V complex, F11